# SFXN3
Organism: Homo sapiens
Identifier: Q9BWM7
Protein name: Sideroflexin-3

Regulation collected from pathway and interaction resources:
1. Signalling regulators without a cited paper, each inhibits SFXN3: MAX, MYC [Wang]
2. EPAS1 (Endothelial PAS domain-containing protein 1) regulates transcription of SFXN3 [PAZAR; PMID 20061373]
3. MYC (Myc proto-oncogene protein) induces transcription of SFXN3 [DoRothEA-A, HTRI, HTRIdb, RegNetwork, TRED, DoRothEA confidence A; PMID 12747840]
4. STAT6 (Signal transducer and activator of transcription 6) regulates transcription of SFXN3 [PAZAR; PMID 21828071]
5. Binding partners, no direction known: CFTR [HINT, SPIKE; PMID 17110338, 26618866, 17145710]; SCN3B [HINT, IntAct; PMID 33961781, 32296183]

Intercellular roles and location: intracellular, receptor, transmembrane